Amino Sugar Metabolism
Source: PathBank, through Pathway Commons. Organism: Homo sapiens.
Pathway Commons derived these pairs by rule from the database's reactions. Any PMIDs belong to those reactions, and may not test the pair.

Binary relations derived from the pathway's reactions:
AMDHD2 catalyses a step that precedes the step catalysed by GNPDA1 [PMID 9438414, 9714720, 12616532, 12965206, 21073341, 22692205]; GNPNAT1 [PMID 18675810, 21073341, 22692205].
CHIT1 catalyses a step that precedes the step catalysed by HEXA.
GFPT1 catalyses a step that precedes the step catalysed by GNPDA1 [PMID 1460020, 9438414, 9714720, 10198162, 11842094, 12616532 and 2 more]; GNPNAT1 [PMID 1460020, 10198162, 11842094, 18675810, 21310273].
GNE catalyses a step that precedes the step catalysed by NANS [PMID 7252518, 10330343, 10334995, 10431835, 10749855, 11308027 and 6 more]; RENBP [PMID 10330343, 10431835, 12499362].
GNPDA1 catalyses a step that precedes the step catalysed by GFPT1 [PMID 1460020, 9438414, 9714720, 10198162, 11842094, 12616532 and 2 more].
GNPNAT1 catalyses a step that precedes the step catalysed by AMDHD2, NAGK; PGM3 [PMID 11004509, 12174217, 18675810].
NAGK catalyses a step that precedes the step catalysed by AMDHD2 [PMID 10824116]; PGM3 [PMID 10824116, 11004509]; RENBP.
NANP catalyses a step that precedes the step catalysed by NPL.
NANS catalyses a step that precedes the step catalysed by NANP [PMID 10749855, 16237198]; NPL.
NPL catalyses a step that precedes the step catalysed by GNE, RENBP.
PGM3 catalyses a step that precedes the step catalysed by AMDHD2 [PMID 11004509]; NAGK; UAP1 [PMID 8025165, 9603950, 11004509, 11707391, 12174217].
RENBP catalyses a step that precedes the step catalysed by GNE [PMID 10330343, 10431835, 11308027, 12499362]; NAGK [PMID 9990133, 10330343, 10431835, 10824116, 11308027, 11726282 and 3 more]; NANS.
UAP1 catalyses a step that precedes the step catalysed by GNE [PMID 7252518, 8025165, 9603950, 10330343, 10334995, 10431835 and 7 more].
Chitobiose is consumed under control of HEXA.
acetyl-CoA is consumed under control of GNPNAT1.
Each of ATP, beta-D-fructofuranose, 2-amino-2-deoxy-D-glucopyranose is consumed under control of HK1.
UTP is consumed under control of UAP1.
N-acetyl-D-glucosamine 6-phosphate is consumed under control of AMDHD2, NAGK, PGM3.
alpha-D-glucosamine 6-phosphate is consumed under control of GNPDA1 [PMID 9438414, 12616532, 12965206]; GNPNAT1 [PMID 18675810].
keto-D-fructose 6-phosphate is consumed under control of GFPT1.
UDP-N-acetyl-alpha-D-glucosamine is consumed under control of GNE.
Each of CMP-N-acetyl-beta-neuraminic acid, CTP is consumed under control of CMAS.
chitin is consumed under control of CHIT1 [PMID 11085997].
L-glutamine is consumed under control of GFPT1 [PMID 1460020, 10198162, 11842094].
N-acetylneuraminic acid 9-phosphate is consumed under control of NANP [PMID 16237198]; NANS.
Each of phosphoenolpyruvic acid, N-acetyl-alpha-D-mannosamine 6-phosphate is consumed under control of NANS.
N-acetyl-beta-neuraminic acid is consumed under control of CMAS, NPL.
N-acetyl-D-glucosamine is consumed under control of NAGK, RENBP.
N-acetyl-beta-D-mannosamine is consumed under control of GNE, NANS, RENBP.
2-acetamido-2-deoxy-D-glucopyranose 1-phosphate is consumed under control of PGM3 [PMID 11004509]; UAP1 [PMID 9603950].
Chitobiose is used to produce N-acetyl-D-glucosamine.
acetyl-CoA is used to produce Coenzyme A, N-acetyl-D-glucosamine 6-phosphate.
Each of ATP, beta-D-fructofuranose is used to produce ADP, keto-D-fructose 6-phosphate.
UTP is used to produce UDP-N-acetyl-alpha-D-glucosamine.
N-acetyl-D-glucosamine 6-phosphate is used to produce 2-acetamido-2-deoxy-D-glucopyranose 1-phosphate, ATP, N-acetyl-D-glucosamine, acetic acid, alpha-D-glucosamine 6-phosphate.
alpha-D-glucosamine 6-phosphate is used to produce Coenzyme A, N-acetyl-D-glucosamine 6-phosphate, ammonia, keto-D-fructose 6-phosphate.
Each of keto-D-fructose 6-phosphate, L-glutamine is used to produce L-glutamic acid, alpha-D-glucosamine 6-phosphate.
UDP-N-acetyl-alpha-D-glucosamine is used to produce N-acetyl-beta-D-mannosamine, UDP.
CMP-N-acetyl-beta-neuraminic acid is used to produce CTP, N-acetyl-beta-neuraminic acid.
chitin is used to produce Chitobiose, N-acetyl-D-glucosamine.
CTP is used to produce CMP-N-acetyl-beta-neuraminic acid.
N-acetylneuraminic acid 9-phosphate is used to produce N-acetyl-alpha-D-mannosamine 6-phosphate, N-acetyl-beta-neuraminic acid, phosphoenolpyruvic acid.
phosphoenolpyruvic acid is used to produce N-acetyl-beta-neuraminic acid, N-acetylneuraminic acid 9-phosphate.
N-acetyl-beta-neuraminic acid is used to produce CMP-N-acetyl-beta-neuraminic acid, N-acetyl-beta-D-mannosamine, pyruvic acid.
2-amino-2-deoxy-D-glucopyranose is used to produce alpha-D-glucosamine 6-phosphate.
N-acetyl-D-glucosamine is used to produce N-acetyl-D-glucosamine 6-phosphate, N-acetyl-beta-D-mannosamine.
N-acetyl-alpha-D-mannosamine 6-phosphate is used to produce N-acetylneuraminic acid 9-phosphate.
N-acetyl-beta-D-mannosamine is used to produce N-acetyl-D-glucosamine, N-acetyl-alpha-D-mannosamine 6-phosphate, N-acetyl-beta-neuraminic acid.
2-acetamido-2-deoxy-D-glucopyranose 1-phosphate is used to produce N-acetyl-D-glucosamine 6-phosphate, UDP-N-acetyl-alpha-D-glucosamine.
AMDHD2 controls production of acetic acid; alpha-D-glucosamine 6-phosphate [PMID 21073341, 22692205].
CHIT1 controls production of Chitobiose, N-acetyl-D-glucosamine.
CMAS controls production of CMP-N-acetyl-beta-neuraminic acid [PMID 27380425]; CTP, N-acetyl-beta-neuraminic acid.
GFPT1 controls production of alpha-D-glucosamine 6-phosphate [PMID 1460020, 10198162, 21310273]; L-glutamic acid.
GNE controls production of N-acetyl-alpha-D-mannosamine 6-phosphate, N-acetyl-beta-D-mannosamine, UDP.
GNPDA1 controls production of ammonia, keto-D-fructose 6-phosphate.
GNPNAT1 controls production of Coenzyme A, N-acetyl-D-glucosamine 6-phosphate.
HEXA controls production of N-acetyl-D-glucosamine.
HK1 controls production of ADP, alpha-D-glucosamine 6-phosphate, keto-D-fructose 6-phosphate.
NAGK controls production of N-acetyl-D-glucosamine, N-acetyl-D-glucosamine 6-phosphate.
NANP controls production of N-acetyl-beta-neuraminic acid.
NANS controls production of N-acetylneuraminic acid 9-phosphate [PMID 10749855]; N-acetyl-alpha-D-mannosamine 6-phosphate, N-acetyl-beta-neuraminic acid, phosphoenolpyruvic acid.
NPL controls production of N-acetyl-beta-D-mannosamine, pyruvic acid.
PGM3 controls production of N-acetyl-D-glucosamine 6-phosphate; 2-acetamido-2-deoxy-D-glucopyranose 1-phosphate [PMID 11004509].
RENBP controls production of N-acetyl-D-glucosamine, N-acetyl-beta-D-mannosamine.
UAP1 controls production of UDP-N-acetyl-alpha-D-glucosamine.
acetyl-CoA reacts with alpha-D-glucosamine 6-phosphate.
ATP reacts with beta-D-fructofuranose.
UTP reacts with 2-acetamido-2-deoxy-D-glucopyranose 1-phosphate.
N-acetyl-D-glucosamine 6-phosphate reacts with ADP.
keto-D-fructose 6-phosphate reacts with L-glutamine.
CMP-N-acetyl-beta-neuraminic acid reacts with diphosphate(4-).
CTP reacts with N-acetyl-beta-neuraminic acid.
phosphate(3-) reacts with N-acetylneuraminic acid 9-phosphate.
phosphoenolpyruvic acid reacts with N-acetyl-alpha-D-mannosamine 6-phosphate, N-acetyl-beta-D-mannosamine.
SLC17A5 controls transport of the chemical N-acetyl-beta-neuraminic acid.

Genes (17): AMDHD2, CHIT1, CMAS, GFPT1, GNE, GNPDA1, GNPNAT1, HEXA, HK1, NAGK, NANP, NANS, NPL, PGM3, RENBP, SLC17A5, UAP1
Small molecules (30): 2-acetamido-2-deoxy-D-glucopyranose 1-phosphate; 2-amino-2-deoxy-D-glucopyranose; ADP; ATP; CMP-N-acetyl-beta-neuraminic acid; CTP; Chitobiose; Coenzyme A; L-glutamic acid; L-glutamine; N-acetyl-D-glucosamine; N-acetyl-D-glucosamine 6-phosphate; N-acetyl-alpha-D-mannosamine 6-phosphate; N-acetyl-beta-D-mannosamine; N-acetyl-beta-neuraminic acid; N-acetylneuraminic acid 9-phosphate; UDP; UDP-N-acetyl-alpha-D-glucosamine; UTP; acetic acid; acetyl-CoA; alpha-D-glucosamine 6-phosphate; ammonia; beta-D-fructofuranose; chitin; diphosphate(4-); keto-D-fructose 6-phosphate; phosphate(3-); phosphoenolpyruvic acid; pyruvic acid